# 3'-phosphoadenylyl-sulfate:8-methylthiooctyl-desulfoglucosinolate sulfotransferase
KEGG reaction R11888

Equation
3'-Phosphoadenylyl sulfate + 8-Methylthiooctyl-desulfoglucosinolate <=> Adenosine 3',5'-bisphosphate + 8-Methylthiooctyl glucosinolate

Compounds
- 3'-Phosphoadenylyl sulfate (C00053, C10H15N5O13P2S)
- Adenosine 3',5'-bisphosphate (C00054, C10H15N5O10P2)
- 8-Methylthiooctyl glucosinolate (C17254, C16H31NO9S3)
- 8-Methylthiooctyl-desulfoglucosinolate (C21746, C16H31NO6S2)

Substrate-product pairs
- 3'-Phosphoadenylyl sulfate / Adenosine 3',5'-bisphosphate (RC00007)
- 8-Methylthiooctyl glucosinolate / 8-Methylthiooctyl-desulfoglucosinolate (RC00883)

Pathways
- Glucosinolate biosynthesis (map00966)

Enzymes
- aliphatic desulfoglucosinolate sulfotransferase (EC 2.8.2.38)

Orthologs
- aliphatic desulfoglucosinolate sulfotransferase (ST5B_C, SOT18_17, K22321): Arabidopsis SOT17, SOT18
